MNXR190878: CDP-diacylglycerol synthetase (C16:0, C19:0)

Reaction: CTP + 1,2-sn-glycerol 3-phosphate = diphosphate + Cdp diacylglycerol (C16:0, C19:0)
Not balanced or not checked.
Compounds:
- CTP (MNXM1103718; chebi:37563), C9H12N3O14P3, charge -4, SMILES NC1=NC(=O)N([C@@H]2O[C@H](COP(=O)([O-])OP(=O)([O-])OP(=O)([O-])[O-])[C@@H](O)[C@H]2O)C=C1
- 1,2-sn-glycerol 3-phosphate (MNXM5402; biggM:pa160190)
- diphosphate (MNXM11; chebi:33019), HO7P2, charge -3, SMILES [H]OP(=O)([O-])OP(=O)([O-])[O-]
- Cdp diacylglycerol (C16:0, C19:0) (MNXM3560; biggM:cdpc16c19g)

The same reaction in each source database:
- BiGG DASYN160190 (CDP-diacylglycerol synthetase (C16:0, C19:0)): Diphosphate + Cdp diacylglycerol (C16:0, C19:0) = CTP C9H12N3O14P3 + H+ + 1,2-sn-glycerol 3-phosphate
- ModelSEED rxn10679 (CDP-diacylglycerol-synthetase--C160--C190; CDP-diacylglycerol synthetase (C16:0, C19:0); DASYN160190): CTP + 1,2-sn-glycerol 3-phosphate = PPi + H+ + cdp diacylglycerol (C16:0, C19:0)
